Summary of the role of the ERK1/2signaling pathway in CIRI
Role of the Extracellular Signal-Regulated Kinase 1/2 Signaling Pathway in Ischemia-Reperfusion Injury. Tingting Kong, et al. Front Physiol. 2019;10:1038. PMC6702336, F3

Summary of the role of the ERK1/2signaling pathway in CIRI. (A) Neuroprotection against CIRI via activation of the ERK1/2signaling pathway. A few studies reported that activation of the ERK1/2signaling pathway elicits neuroprotective effects against CIRI. (B) Neuroprotection against CIRI via blockade of the ERK1/2signaling pathway. Most studies reported that inhibition of the ERK1/2signaling pathway blocks downstream damage, including inflammation and apoptosis, and thereby protects against CIRI.

Text mining of the figure suggests these Homo sapiens genes: EGFR, ELK1, BAX, MFN2
